Pathway figure: Multienzyme Biosynthesis of Dihydroartemisinic Acid
Paper: Multienzyme Biosynthesis of Dihydroartemisinic Acid. Xixian Chen, et al. Molecules. 2017 Sep;22(9):1422. PMC6151439, F1a
Text mining of the figure suggests these Homo sapiens genes: STH, ADH1A, ALDH1A1

Caption: The schematic REPRESENTATION of the dihydroartemisinic acid synthesis pathway from amorphadiene and the optimization workflow for the yeast whole-cell biocatalysis. The abbreviations for the metabolites were shown in parentheses. The enzyme names are as follows: CYP71AV1, cytochrome P450 monooxygenase from Artemisia annua; CPR, cytochrome P450 reductase from Artemisia annua; DBR2, artemisinic aldehyde Δ11(13) reductase from Artemisia annua; STH, transhydrogenase from Escherichia coli; ADH1, artemisinic alcohol dehydrogenase from Artemisia annua; ALDH1, artemisinic aldehyde dehydrogenase from Artemisia annua.
